# ABCG2
Class: transporter
Family: ABCG subfamily
Genes: human ABCG2; mouse Abcg2; rat Abcg2

Ligands:
1. Approved drug: cyclosporin A (inhibitor, inhibition; pKi 6.3; human; PMID 11437380)
2. Fumitremorgin C (inhibitor, inhibition)
3. KS 176 (inhibitor, inhibition; pIC50 6.2)
4. Ko 143 (inhibitor, inhibition)
5. compound 14 [PMID: 30925062] (inhibitor, non-competitive; pIC50 5.6; human; PMID 30925062)
6. elacridar (inhibitor, inhibition; pIC50 6.7; human; PMID 24900683)
7. elacridar (inhibitor, inhibition; pIC50 6.9; human; PMID 21570282)
8. nobiletin (inhibitor, inhibition; pIC50 5.4; human; PMID 21354800)